A compound

Properties
- Formula: C14H16ClN3O
- Exact mass: 277.0982
- Mol weight: 277.75

Classification
- Pesticides > Pesticides > Herbicides > Pyrazole herbicides

Name of this compound: Metazachlor
KEGG compound C10948

Cross-references
- CAS: 67129-08-2
- PubChem: 13131
- NIKKAJI: J19.048I
